Category: Tetrahydrobiopterin biosynthesis
Organism: Homo sapiens
Source: UniProt keyword, keyword

Members (5):
1. GCH1, PCBD1, PCBD2, PTS, QDPR